MetaCyc pathway: N-acetylglutaminylglutamine amide biosynthesis

2 reactions in ModelSEED biochemistry, ordered through shared intermediates.

1. rxn40659 | unnamed reaction | Acetyl-CoA + 2 L-Glutamine <=> H2O + CoA + H+ + N-acetyl-L-glutaminyl-L-glutamine
2. rxn47564 | unnamed reaction | L-Glutamine + N-acetyl-L-glutaminyl-L-glutamine <=> L-Glutamate + (2S)-2-[[(2S)-2-acetamido-5-amino-5-oxopentanoyl]amino]pentanediamide | dG'0 -1.3 +/- 0.6 kcal/mol (eQuilibrator)

Classes: Organic Solute Biosynthesis; Metabolic Regulator Biosynthesis